# MYOD1 (myogenic differentiation 1)

Organism: Homo sapiens
Source: HTRIdb
Content: experimentally verified transcription factor binding to human genes, grouped by technique and paper

Electrophoretic Mobility Shift Assay, PMID 11076940 (1):
- ACACB (acetyl-CoA carboxylase beta)
